IRAK2: pathway-derived functional interactions
Reactome functional interaction network. Organism: Homo sapiens.

IRAK2 acts on [activation, catalysis, inhibition] CHUK, IKBKB, IKBKG.
IRAK2 acts on [catalysis, shared input] RPS27A, UBA52, UBB, UBC.
IRAK2 acts on [catalysis] MAP2K3, MAP2K4, MAP2K6, MAP2K7, UBE2N, UBE2V1.
IRAK2 is acted on by [activation, same complex, shared input] MAP3K7, TAB1, TAB2, TAB3.
IRAK2 is acted on by [expression control] TFAP2B.
IRAK2 is functionally linked, without direction, to [same complex, shared input] BTK, CD14, CD36, FGA, FGB, FGG, HMGB1, IRAK1, IRAK4, LY96, MYD88, S100A1, S100A8, S100A9, TIRAP, TLR1, TLR10, TLR2, TLR4, TLR5, TLR6, TLR7, TLR9, TRAF6.
IRAK2 is functionally linked, without direction, to [shared input] IL1A, IL1B, IL1R1, IL1RAP, TOLLIP.
IRAK2 is inhibited by (-) [inhibition] USP18.